Research-Related Injuries
Organism: Homo sapiens
Source: DisGeNet, disease

Members (18):
1. CALCA, CXCL1, CXCL2, EGF, FGF2, GC, HMOX1, ICAM1, IL6, LAMA3, LAMB3, LAMC2, LTF, LUM, MMP8, MPO, SPP1, TNF